# FIS regulon

Organism: Escherichia coli
Source: CollecTF

Repressed targets (2):
Operon D616_p58022 to D616_p58023
  - D616_p58022: site GCTGCTTGGATGCCC at NC_019062.1:11038-11052, Beta-gal reporter assay, DNAse footprinting, EMSA, PSSM site search, PMID 21778209; site GGCATAGACTGTACC at NC_019062.1:11021-11035, Beta-gal reporter assay, DNAse footprinting, EMSA, PSSM site search, PMID 21778209; site GTACCCCAAAAAAAC at NC_019062.1:11011-11025, Beta-gal reporter assay, DNAse footprinting, EMSA, PSSM site search, PMID 21778209; site ACAGTCATAACAAGC at NC_019062.1:10998-11012, Beta-gal reporter assay, DNAse footprinting, EMSA, PSSM site search, PMID 21778209; site ACAAGCCATGAAAAC at NC_019062.1:10989-11003, Beta-gal reporter assay, DNAse footprinting, EMSA, PSSM site search, PMID 21778209
  - D616_p58023

Regulator gene: P0A6R3, DNA-binding transcriptional dual regulator Fis
